Transport systems of one family in the Transporter Classification Database (Auxiliary transport proteins).

CXorf38 of 319 aas and possibly 1 C-terminal TMS.
  Example: CXorf38 of Homo sapiens
  Protein: C9orf85 (Q96MD7) - Uncharacterized protein C9orf85 - Homo sapiens (Human)

Uncharacterized protein of 232 aas and 1 possible TMS at about residue 50.
  Example: UP of Trypanosoma cruzi
  Protein: XP_813391.1 - hypothetical protein - Trypanosoma cruzi strain CL Brener

Uncharacterized protein CCDC198 isoform X1 of 337 aas and possibly 0 TMSs.
  Example: UP of Homo sapiens
  Protein: XP_047287478.1 - uncharacterized protein CCDC198 isoform X1 - Homo sapiens

Uncharacterized conserved protein (DUF2039) of 299 aas and 0 TMSs.
  Example: UP of Seminavis robusta
  Protein: CAB9528360.1 - Uncharacterized conserved protein (DUF2039) - Seminavis robusta

Name of this entry: The Zip8 Regulator 2 (Zip8R2) Family (TC 8.A.207).